Curated chemical-gene interactions, Comparative Toxicogenomics Database
Organism: Coturnix japonica

Interactions in context:
- the compound inhibits the reaction [Triiodothyronine binds to TTR protein] (PMID 13129501)

Compound: bisphenol A (MeSH C006780)
